# cell cortex
Organism: Homo sapiens
Source: Ramilowski location, location

Members (41):
- AKAP12, ANLN, ARHGAP32, BIN2, C2CD5, CABP1, CD302, CLIC5, EPB41, EZR, FBLIM1, FER, FERMT2, FGF1, FLNA, FLNB, FMNL1, FNBP1, GLRX3, GPSM2, GRK4, MISP, MYO10, MYO7A, MYO9B, NEDD9, NRBP1, PDZD4, POTEF, PTK2, PTK2B, RHOA, RIC8B, SEPTIN2, SPRR4, SPTA1, SPTAN1, SPTB, SPTBN2, TRAF6, TRIP10